Organism: Homo sapiens

Regulation collected from pathway and interaction resources:
- E2F1 (Transcription factor E2F1) induces transcription of [this gene product] [GEREDB, TFactS, TRRUST, DoRothEA confidence A; PMID 18408756]
- hsa-miR-199a-5p targets the mRNA of [this gene product] [miRTarBase, ncRDeathDB; PMID 23337876]

Intercellular roles and location: intracellular, transmembrane

Target: DRAM1
Identifier: Q8N682
Protein name: DNA damage-regulated autophagy modulator protein 1